GADD45B (Homo sapiens): relations recorded in Comparative Toxicogenomics Database
Pathway Commons computed the links between genes from records about chemicals. Many just mean that two genes share a chemical or a treatment in the cited papers.

GADD45B has its expression controlled by NOG [PMID 27188386]; NR1I2 [PMID 21127053]; TGFB1 [PMID 30165855]; TP53 [PMID 19946333].
GADD45B is affected by (-)-citrinin [PMID 19361540]; 17beta-estradiol [PMID 19167446, 30165855, 32145629]; 2,3,7,8-tetrachlorodibenzodioxine [PMID 15800033, 16611356, 20005886, 20106945, 21632981, 21851831 and 5 more]; 5-aza-2'-deoxycytidine [PMID 23300844]; 5-azacytidine [PMID 18225533]; Arsenic [PMID 16835338]; Arsenic Trioxide [PMID 25258189]; Benzo[ghi]perylene [PMID 31518672]; CD437 [PMID 17474084]; Copper [PMID 20971185, 24690739, 30911355]; Delta(9)-tetrahydrocannabinol [PMID 29691375]; Glyphosate [PMID 31295307]; Lactic Acid [PMID 30851411]; Licochalcone B [PMID 33647349]; N(alpha)-methyl-L-tryptophan [PMID 31054353]; N-methyl-4-phenylpyridinium [PMID 25234470]; Octicizer [PMID 30981936]; S-(1,2-dichlorovinyl)-L-cysteine [PMID 35811015]; Silver [PMID 26014281, 28959546]; U0126 [PMID 19361540]; Zinc deficiency [PMID 18593933]; acrolein [PMID 20015449]; acrylamide [PMID 32763439]; aflatoxin B1 [PMID 19770486, 21641981, 25378103, 27153756, 28943387]; all-trans-retinoic acid [PMID 33167477].
GADD45B is affected by anthra[1,9-cd]pyrazol-6(2H)-one [PMID 21062976]; antimycin A [PMID 33512557]; aristolochic acid A [PMID 33212167]; azathioprine [PMID 22623647]; azoxystrobin [PMID 33512557]; benzo[a]pyrene [PMID 20064835, 20106945, 22228805, 26238291, 27901495]; benzo[a]pyrene diol epoxide I [PMID 19150397, 20382639]; benzoates [PMID 29472718]; bilirubin IXalpha [PMID 20196124]; bisphenol A [PMID 25047013, 25385582, 27685785, 30816183, 32145629, 32528016 and 1 more]; bortezomib [PMID 15509775, 17895889, 17898295]; butan-1-ol [PMID 29432896]; cadmium atom [PMID 22562489, 31738976]; cadmium dichloride [PMID 19013231, 27375191]; calcitriol [PMID 21592394]; cannabidiol [PMID 33244087]; carbamazepine [PMID 25979313]; carbaryl [PMID 27829164]; chelator [PMID 30911355]; chloropicrin [PMID 26352163]; chlorpyrifos [PMID 30981936, 37019170]; chromium(6+) [PMID 27793765]; chrysin [PMID 18331776]; cisplatin [PMID 23300844, 27392435, 33545341]; copper(II) oxide [PMID 22077320].
GADD45B is affected by copper(II) sulfate [PMID 19549813]; crocidolite asbestos [PMID 18687144, 25351596]; cyclosporin A [PMID 19770486, 20106945, 25562108, 27989131]; cylindrospermopsin [PMID 23726867, 24921660]; depsipeptide [PMID 18225533]; dicrotophos [PMID 28302478]; dioxygen [PMID 26516004]; disulfiram [PMID 24690739]; dorsomorphin [PMID 27188386]; doxorubicin [PMID 29803840]; entinostat [PMID 26272509, 27188386]; ethyl methanesulfonate [PMID 23649840]; fenpyroximate [PMID 33512557]; fluvastatin [PMID 16996129]; formaldehyde [PMID 20655997, 23416264, 23649840, 28937961]; hydrogen peroxide [PMID 23410634]; indometacin [PMID 16984733]; iron dichloride [PMID 35984750]; kaempferol [PMID 18331776]; leflunomide [PMID 28988120]; lipopolysaccharide [PMID 15860229, 35811015]; luteolin [PMID 18331776]; menadione [PMID 23410634]; mercury dibromide [PMID 27188386]; methotrexate [PMID 21678067].
GADD45B is affected by methyl methanesulfonate [PMID 23649840]; methylisothiazolinone [PMID 31629900]; methylmercury chloride [PMID 20061341, 28001369]; methylmercury compound [PMID 22129749]; naphthoquinone [PMID 23811387]; nickel atom [PMID 23195993, 24768652, 25583101]; niclosamide [PMID 36318118]; ochratoxin A [PMID 30763683]; p-chloromercuribenzoic acid [PMID 27188386]; panobinostat [PMID 26272509, 27188386]; paracetamol [PMID 15618236, 21420995, 29540258, 29943110, 32479839, 33387578]; peptidoglycan [PMID 15860229]; pevonedistat [PMID 24634471]; phenylmercury acetate [PMID 26272509, 27188386]; protein kinase inhibitor [PMID 28003376]; quercetin [PMID 18331776, 21632981]; resorcinol [PMID 22623647]; rifampicin; sertraline [PMID 24865413]; silicon dioxide [PMID 19073995, 23221170, 25351596, 29203145, 33720480]; sodium arsenite [PMID 12760830, 15797874, 16014739, 22354777, 36586010]; sodium dodecyl sulfate [PMID 31734321]; sorafenib [PMID 21062976]; sunitinib [PMID 31533062]; tebufenpyrad [PMID 33512557].
GADD45B is affected by temozolomide [PMID 31758290]; tert-butyl hydroperoxide [PMID 15336504, 23410634]; testosterone [PMID 21592394]; thapsigargin [PMID 29453283]; thifluzamide [PMID 33512557]; trichostatin A [PMID 24935251, 26272509, 27188386, 28542535]; tunicamycin [PMID 29453283]; urethane [PMID 28818685]; valproic acid [PMID 15799026, 17292431, 23179753, 24383497, 24935251, 25979313 and 3 more]; versicolorin A [PMID 32106047]; zinc oxide [PMID 21769377]; zoledronic acid [PMID 16996129, 20977926].
GADD45B is in a complex with JUN.